GTPase HRas with GDP, Phosphate (GTPase HRas, HRAS, UniProt P01112)

Organism: Homo sapiens
Cofactors: Guanosine diphosphate, Phosphate ion

Reactions it takes part in
GTPase HRas with GDP, Phosphate <=> GTPase HRas with GTP

Regulation
GTPase HRas with GTP activates (+) GTPase HRas with GDP, Phosphate
Ras GTPase-activating protein 1 activates (+) GTPase HRas with GDP, Phosphate